SLC18A3 (Homo sapiens): relations recorded in Recon X
These relations were computed from reaction records, so a cited paper may support only one of the underlying steps.

SLC18A3 catalyses a step that follows the step catalysed by CHAT [PMID 1339386, 8071310, 10861222, 12827358, 15383652].
SLC18A3 catalyses a step that precedes the step catalysed by ACHE [PMID 1517212, 1748670, 11053835, 11283752, 12519779, 12827358 and 5 more].
SLC18A3 controls transport of the chemical acetylcholine [PMID 8071310, 9701566, 10440375, 12519779, 12827358, 15383652 and 6 more].